Organism: Homo sapiens
Category: Metabolite Pathway / Drug Action

## Summary
Statins are a class of medications that lower lipid levels and are administered to reduce illness and mortality in people who are at high risk of cardiovascular disease. Atorvastatin (trade name: Lipitor) is a well-tolerated orally-administered synthetic statin that reduces levels of total cholesterol, low-density lipoprotein (LDL)-cholesterol, triglyceride, and very-low-density lipoprotein (VLDL)-cholesterol. It also increases levels of high-density lipoprotein (HDL)-cholesterol. Atorvastatin's efficacy is greater than other statins in reducing total cholesterol and LDL-cholesterol levels. This is theorized to be the result of a prolonged duration of HMG-CoA reductase inhibition. Reported side effects of atorvastatin include constipation, flatulence, dyspepsia (indigestion), abdominal pain, headache, and myalgia (muscle pain). The primary therapeutic mechanism of action of statins is the inhibition of the rate-limiting enzyme 3-hydroxy-3-methylglutaryl-CoA (HMG-CoA) reductase in hepatocytes. HMG-CoA reductase catalyzes the conversion of HMG-CoA into mevalonic acid, a precursor for cholesterol biosynthesis. Statins bind reversibly to the active site of HMG-CoA reductase and the subsequent structural change in the enzyme effectively disables it. Due to the resulting decrease in intracellular sterol levels, the ER membrane protein INSIG no longer binds to SREBP cleavage-activating protein (SCAP) which is, itself, bound to the transcription factor sterol regulatory element-binding protein (SREBP). Freed from INSIG, SCAP escorts SREBP to the Golgi apparatus from the ER as cargo in COPII vesicles. At the Golgi membrane, two proteases, S1P and S2P, sequentially cleave the SCAP-SREBP complex, releasing the mature form of SREBP into the cytoplasm. SREBP then translocates to the nucleus where it is actively transported into the nucleoplasm by binding directly to importin beta in the absence of importin alpha. SREBP binds to the sterol regulatory element (SRE) present in the promoter region of genes involved in cholesterol uptake and cholesterol synthesis, including the gene encoding low-density lipoprotein (LDL) receptor (LDL-R). As a result, LDL-R gene transcription increases which then leads to an increased synthesis of the LDL-R protein. LDL-R localizes to the endoplasmic reticulum for transport and exocytosis to the cell surface. The elevated amount of LDL-R results in the binding of more circulating free LDL cholesterol and subsequent internalization via endocytosis. Lysosomal degradation of the internalized LDL cholesterol elevates cellular cholesterol levels to maintain homeostasis.

## Reactions
1. 2 Acetyl-CoA <=> Acetoacetyl-CoA + Coenzyme A; enzyme: Acetyl-CoA acetyltransferase, cytosolic (ACAT2); EC 2.3.1.9; in Cytoplasm
2. Water + Acetoacetyl-CoA + Acetyl-CoA => 3-Hydroxy-3-methylglutaryl-CoA + Coenzyme A; in Cytoplasm
3. 3-Hydroxy-3-methylglutaryl-CoA + NADPH => NADP + Mevalonic acid + Coenzyme A; enzyme: 3-hydroxy-3-methylglutaryl-coenzyme A reductase (HMGCR); EC 1.1.1.34; in Endoplasmic Reticulum
4. Adenosine triphosphate + Mevalonic acid => Mevalonic acid-5P + Adenosine diphosphate; enzyme: Mevalonate kinase (MVK); EC 2.7.1.36; in Cytoplasm
5. Adenosine triphosphate + Mevalonic acid-5P => (S)-5-Diphosphomevalonic acid + Adenosine diphosphate; enzyme: Phosphomevalonate kinase (PMVK); EC 2.7.4.2; in Peroxisome
6. Adenosine triphosphate + (S)-5-Diphosphomevalonic acid => Carbon dioxide + Isopentenyl pyrophosphate + Adenosine diphosphate + Phosphate; enzyme: Diphosphomevalonate decarboxylase (MVD); EC 4.1.1.33; in Cytoplasm
7. Isopentenyl pyrophosphate <=> Dimethylallylpyrophosphate; enzyme: Isopentenyl-diphosphate Delta-isomerase 1 (IDI1); EC 5.3.3.2; in Peroxisome
8. Dimethylallylpyrophosphate + Isopentenyl pyrophosphate => Geranyl-PP + Pyrophosphate; enzyme: Farnesyl pyrophosphate synthase (FDPS), Geranylgeranyl pyrophosphate synthase (GGPS1); in Cytoplasm
9. Isopentenyl pyrophosphate + Geranyl-PP => Farnesyl pyrophosphate + Pyrophosphate; enzyme: Geranylgeranyl pyrophosphate synthase (GGPS1), Farnesyl pyrophosphate synthase (FDPS); in Cytoplasm
10. 2 Farnesyl pyrophosphate + NADPH => Squalene + 2 Pyrophosphate + NADP; enzyme: Squalene synthase (FDFT1); EC 2.5.1.21; in Endoplasmic Reticulum Membrane
11. Oxygen + Squalene + NADPH => Water + (S)-2,3-Epoxysqualene + NADP; enzyme: Squalene monooxygenase (SQLE); EC 1.14.13.132; in Endoplasmic Reticulum Membrane
12. (S)-2,3-Epoxysqualene => Lanosterol; enzyme: Lanosterol synthase (LSS); EC 5.4.99.7; in Cytoplasm
13. Lanosterol + NADPH <=> 24,25-Dihydrolanosterol + NADP; enzyme: Delta(24)-sterol reductase (DHCR24); EC 1.3.1.72; in Endoplasmic Reticulum Membrane
14. Lanosterol + 3 Oxygen + 3 NADPH => 4 Water + Formic acid + 4,4-Dimethylcholesta-8,14,24-trienol + 3 NADP; enzyme: Lanosterol 14-alpha demethylase (CYP51A1); EC 1.14.13.70; in Endoplasmic Reticulum Membrane
15. NADPH + 4,4-Dimethylcholesta-8,14,24-trienol => 4,4-Dimethyl-5a-cholesta-8,24-dien-3-b-ol + NADP; enzyme: Delta(14)-sterol reductase (TM7SF2); EC 1.3.1.70; in Endoplasmic Reticulum Membrane
16. 4,4-Dimethyl-5a-cholesta-8,24-dien-3-b-ol + 3 Oxygen + 3 NADPH => 4 Water + 4a-Methylzymosterol-4-carboxylic acid + 3 NADP; enzyme: Methylsterol monooxygenase 1 (MSMO1); EC 1.14.13.72; in Endoplasmic Reticulum Membrane
17. 4a-Methylzymosterol-4-carboxylic acid + NADP => Carbon dioxide + NADPH + 3-Keto-4-methylzymosterol; enzyme: Sterol-4-alpha-carboxylate 3-dehydrogenase, decarboxylating (NSDHL); EC 1.1.1.170; in Endoplasmic Reticulum Membrane
18. NADPH + 3-Keto-4-methylzymosterol => 4a-Methylzymosterol + NADP; enzyme: 3-keto-steroid reductase (HSD17B7); in Endoplasmic Reticulum Membrane
19. 4a-Methylzymosterol => Zymosterol intermediate 2; spontaneous; in Cytoplasm
20. Zymosterol intermediate 2 + NADPH => 5a-Cholest-8-en-3b-ol + NADP; enzyme: Delta(24)-sterol reductase (DHCR24); EC 1.3.1.72; in Endoplasmic Reticulum Membrane
21. Zymosterol intermediate 2 => 5a-Cholesta-7,24-dien-3b-ol; enzyme: 3-beta-hydroxysteroid-Delta(8),Delta(7)-isomerase (EBP); EC 5.3.3.5; in Endoplasmic Reticulum Membrane
22. 5a-Cholesta-7,24-dien-3b-ol + NADPH <=> Lathosterol + NADP; enzyme: Delta(24)-sterol reductase (DHCR24); EC 1.3.1.72; in Endoplasmic Reticulum Membrane
23. Oxygen + Lathosterol + NADPH <=> 2 Water + 7-Dehydrocholesterol + NADP; enzyme: Lathosterol oxidase (SC5D); EC 1.14.21.6; in Endoplasmic Reticulum Membrane
24. 7-Dehydrocholesterol => Vitamin D3; spontaneous; in Cytoplasm
25. 7-Dehydrocholesterol => 8-Dehydrocholesterol; spontaneous; in Cytoplasm
26. NADPH + 7-Dehydrocholesterol => Cholesterol + NADP; enzyme: 3-beta-hydroxysteroid-Delta(8),Delta(7)-isomerase (EBP); EC 5.3.3.5; in Endoplasmic Reticulum Membrane
27. Cholesterol + Fatty acid => Water + Cholesterol Ester; enzyme: Sterol O-acyltransferase 1 (SOAT1) in Peroxisome, Lysosomal acid lipase/cholesteryl ester hydrolase (LIPA); EC 3.1.1.13; in Lysosome
28. Lathosterol => 5a-Cholest-8-en-3b-ol; enzyme: 3-beta-hydroxysteroid-Delta(8),Delta(7)-isomerase (EBP); EC 5.3.3.5; in Endoplasmic Reticulum Membrane
29. 5a-Cholesta-7,24-dien-3b-ol => 7-Dehydrodesmosterol; in Cytoplasm
30. 7-Dehydrodesmosterol + NADPH <=> 7-Dehydrocholesterol + NADP; enzyme: Delta(24)-sterol reductase (DHCR24); EC 1.3.1.72; in Endoplasmic Reticulum Membrane
31. 7-Dehydrodesmosterol => Desmosterol; in Cytoplasm
32. Desmosterol + NADPH <=> Cholesterol + NADP; enzyme: Delta(24)-sterol reductase (DHCR24); EC 1.3.1.72; in Endoplasmic Reticulum Membrane
33. 4,4-Dimethyl-5a-cholesta-8,24-dien-3-b-ol + NADPH => 4,4-Dimethyl-5a-cholesta-8-en-3b-ol + NADP; enzyme: Delta(24)-sterol reductase (DHCR24); EC 1.3.1.72; in Endoplasmic Reticulum Membrane

## Regulation
Inhibition (-): Atorvastatin [Endoplasmic Reticulum]; 3-hydroxy-3-methylglutaryl-coenzyme A reductase (HMGCR) [Endoplasmic Reticulum]; Atorvastatin inhibition of 3-hydroxy-3-methylglutaryl-coenzyme A reductase

## Linked pathways
Atorvastatin inhibition of 3-hydroxy-3-methylglutaryl-coenzyme A reductase; Butyrate Metabolism (SMP0000073) via Acetoacetyl-CoA; Valine, Leucine, and Isoleucine Degradation (SMP0000032) via Acetyl-CoA; Bile Acid Biosynthesis (SMP0000035) via Cholesterol; Fatty Acid Metabolism (SMP0000051) via Acetyl-CoA; Tryptophan Metabolism (SMP0000063) via Acetyl-CoA; Pyruvate Metabolism (SMP0000060) via Acetoacetyl-CoA, Acetyl-CoA; Steroidogenesis (SMP0000130) via Cholesterol

## Proteins
Squalene monooxygenase (SQLE, Q14534); Lysosomal acid lipase/cholesteryl ester hydrolase (LIPA, P38571); Sterol O-acyltransferase 1 (SOAT1, P35610); Acetyl-CoA acetyltransferase, cytosolic (ACAT2, Q9BWD1); Lanosterol 14-alpha demethylase (CYP51A1, Q16850); Sterol-4-alpha-carboxylate 3-dehydrogenase, decarboxylating (NSDHL, Q15738); Squalene synthase (FDFT1, P37268); Methylsterol monooxygenase 1 (MSMO1, Q15800); Delta(14)-sterol reductase (TM7SF2, O76062); Lathosterol oxidase (SC5D, O75845); Lanosterol synthase (LSS, P48449); 3-keto-steroid reductase (HSD17B7, P56937); Farnesyl pyrophosphate synthase (FDPS, P14324); Geranylgeranyl pyrophosphate synthase (GGPS1, O95749); Mevalonate kinase (MVK, Q03426); Isopentenyl-diphosphate Delta-isomerase 1 (IDI1, Q13907); 3-beta-hydroxysteroid-Delta(8),Delta(7)-isomerase (EBP, Q15125); Delta(24)-sterol reductase (DHCR24, Q15392); Phosphomevalonate kinase (PMVK, Q15126); Diphosphomevalonate decarboxylase (MVD, P53602); 3-hydroxy-3-methylglutaryl-coenzyme A reductase (HMGCR, P04035)

## Metabolites
(S)-2,3-Epoxysqualene; (S)-5-Diphosphomevalonic acid; 24,25-Dihydrolanosterol; 3-Hydroxy-3-methylglutaryl-CoA; 3-Keto-4-methylzymosterol; 4,4-Dimethyl-5a-cholesta-8,24-dien-3-b-ol; 4,4-Dimethyl-5a-cholesta-8-en-3b-ol; 4,4-Dimethylcholesta-8,14,24-trienol; 4a-Methylzymosterol; 4a-Methylzymosterol-4-carboxylic acid; 5a-Cholest-8-en-3b-ol; 5a-Cholesta-7,24-dien-3b-ol; 7-Dehydrocholesterol; 7-Dehydrodesmosterol; 8-Dehydrocholesterol; Acetoacetyl-CoA; Acetyl-CoA; Adenosine diphosphate; Adenosine triphosphate; Atorvastatin; Carbon dioxide; Cholesterol; Cholesterol Ester; Coenzyme A; Desmosterol; Dimethylallylpyrophosphate; Farnesyl pyrophosphate; Fatty acid; Formic acid; Geranyl-PP; Isopentenyl pyrophosphate; Lanosterol; Lathosterol; Mevalonic acid; Mevalonic acid-5P; NADP; NADPH; Oxygen; Phosphate; Pyrophosphate; Squalene; Vitamin D3; Water; Zymosterol intermediate 2

## References
PMID 23859617, PMID 12202038, PMID 24478315, PMID 10397761, PMID 24799396, PMID 11693468, PMID 10570913, PMID 10570919, PMID 8724849, PMID 10944850, PMID 7788527

Pathway: Atorvastatin Action Pathway (SMP0000131, PW000275)